Phosphatidylcholines
organism not stated, Comparative Toxicogenomics Database, MeSH D010713

Phosphatidylcholines results in decreased activity of protein:
- LIPE (PMID 2161247)

Interactions in context:
- EGF protein results in increased chemical synthesis of Phosphatidylcholines (PMID 8364119)
- IL1A results in increased hydrolysis of Phosphatidylcholines (PMID 15756928)
- IL1B results in increased hydrolysis of Phosphatidylcholines (PMID 15756928)
- PNPLA6 protein results in increased metabolism of Phosphatidylcholines (PMID 20380879)
- TNF results in increased hydrolysis of Phosphatidylcholines (PMID 15756928)
